A biochemical reaction

Equation
Acetyl-CoA + Alkane-alpha,omega-diamine <=> CoA + N-Acetyldiamine

Compounds
- CoA (C00010, C21H36N7O16P3S)
- Acetyl-CoA (C00024, C23H38N7O17P3S)
- N-Acetyldiamine (C02297, C2H6N2O(CH2)n)
- Alkane-alpha,omega-diamine (C03687, H4N2(CH2)n)

Substrate-product pairs
- CoA / Acetyl-CoA (RC00004)
- N-Acetyldiamine / Alkane-alpha,omega-diamine (RC00096)

This reaction is acetyl-CoA:alkane-alpha,omega-diamine N-acetyltransferase.
KEGG reaction R03910

Enzymes
- diamine N-acetyltransferase (EC 2.3.1.57)

Cross-references
- RHEA: 11119
